Nsp14 and metabolism
COVID-19 Disease Map. Organism: Homo sapiens.

Authors: Alina Renz, University of Tuebingen, [e-mail address] Andreas Draeger, University of Tuebingen, [e-mail address] Description: Metabolic interactions of the SARS-CoV-2 Nsp14 with the human galactose, nicotinate and nicotinamide, and purine metabolism.

Interactions:
- 1-(5-Phospho-D-ribosyl)-5-amino-4-imidazolecarboxylate [cell] + ATP [cell] + L-Aspartate [cell] => 1-(5'-Phosphoribosyl)-5-amino-4-(N-succinocarboxamide)-imidazole [cell] + ADP [cell] + H [cell] + Pi [cell] (catalysed by PAICS [cell]; PMID 3036807)
- Aminoimidazole ribotide [cell] + CO2 [cell] <=> 1-(5-Phospho-D-ribosyl)-5-amino-4-imidazolecarboxylate [cell] + H [cell] (catalysed by PAICS [cell]; PMID 9500840)
- Adenosine [cell] + Pi [cell] => Adenine [cell] + alpha-D-Ribose 1-phosphate [cell] (catalysed by PNP [cell]; PMID 13405917)
- N-Ribosyl-nicotinamide [cell] + Pi [cell] => Nicotinamide [cell] + alpha-D-Ribose 1-phosphate [cell] (catalysed by PNP [cell])
- Xanthosine [cell] + Pi [cell] => Xanthine [cell] + alpha-D-Ribose 1-phosphate [cell] (catalysed by PNP [cell]; PMID 13405917)
- Inosine [cell] + Pi [cell] => Hypoxanthine [cell] + alpha-D-Ribose 1-phosphate [cell] (catalysed by PNP [cell]; PMID 5768862)
- Guanosine [cell] + Pi [cell] => Guanine [cell] + alpha-D-Ribose 1-phosphate [cell] (catalysed by PNP [cell]; PMID 5768862)
- Deoxyguanosine [cell] + Pi [cell] <=> Guanine [cell] + 2-deoxy-alpha-D-ribose 1-phosphate [cell] (catalysed by PNP [cell]; PMID 5768862)
- Adenine [cell] + 5-phospho-alpha-D-ribose 1-diphosphate [cell] => AMP [cell] + PPi [cell] (catalysed by APRT [cell]; PMID 14392175)
- UDP-alpha-D-Glucose [cell] + PPi [cell] <=> alpha-D-Glucose-1-P [cell] + UTP [cell] (catalysed by UGP2 [cell]; PMID 30816613)
- AMP [cell] + H [cell] + H2O [cell] => IMP [cell] + Ammonium [cell] (catalysed by AMDP2 [cell], AMPD1 [cell], AMPD3 [cell]; PMID 13463019)
- AMP [cell] + ATP [cell] => ADP [cell] (catalysed by AK5 [cell], AK7 [cell], AK1 [cell], AK8 [cell]; PMID 13549414)
- AMP [cell] + H2O [cell] => Adenosine [cell] + Pi [cell] (catalysed by NT5E [cell]; PMID 16746659)
- IMP [cell] + Ammonium [cell] + NADP [cell] <=> GMP [cell] + NADPH [cell] + H [cell] (catalysed by GMPR [cell], GMPR2 [cell])
- Guanine [cell] + H2O [cell] + H [cell] => Xanthine [cell] + Ammonium [cell] (catalysed by GDA [cell]; PMID 16578130)
- Deoxyadenosine [cell] + H2O [cell] + H [cell] => Deoxyinosine [cell] + Ammonium [cell] (catalysed by ADA [cell]; PMID 14927650)
- Nicotinate D-ribonucleotide [cell] + H [cell] + ATP [cell] => Deamino-NAD [cell] + PPi [cell] (catalysed by NMNAT1 [cell], NMNAT2 [cell], NMNAT3 [cell]; PMID 13717628)
- Adenosine [cell] + H2O [cell] + H [cell] => Inosine [cell] + Ammonium [cell] (catalysed by ADA [cell]; PMID 14927650)
- Nicotinamide D-ribonucleotide [cell] + ATP [cell] + H [cell] => NAD [cell] + PPi [cell] (catalysed by NMNAT2 [cell], NMNAT1 [cell], NMNAT3 [cell]; PMID 13684981)
- Quinolinate [cell] + 5-phospho-alpha-D-ribose 1-diphosphate [cell] + H [cell] => Nicotinate D-ribonucleotide [cell] + PPi [cell] + CO2 [cell] (catalysed by QPRT [cell]; PMID 5320648, 14165928)
- Deamino-NAD [cell] + ATP [cell] + L-Glutamine [cell] + H2O [cell] => NAD [cell] + ADP [cell] + H [cell] + L-Glutamate [cell] (catalysed by NADSYN1 [cell]; PMID 13717627)
- ADP [cell] + Thioredoxin [cell] => dADP [cell] + Thioredoxin disulfide [cell] + H2O [cell] (catalysed by ribonucleoside reductase (RRM2:RRM1:RRM2B) [cell]; PMID 4543472)
- NAD [cell] + H2O [cell] => Nicotinamide [cell] + H [cell] + ADP-D-ribose [cell] (catalysed by CD38 [cell]; PMID 11866528)
- Raffinose [cell] + H2O [cell] => D-Galactose [cell] + Sucrose [cell] (catalysed by GLA [cell]; modulated by Nsp14:GLA [cell]; inhibited by Migalastat [cell]; PMID 10866822, 976079)
- IMP [cell] + H2O [cell] => Inosine [cell] + Pi [cell] (catalysed by NT5E [cell]; PMID 14444527)
- NAD [cell] + H2O [cell] => Nicotinamide D-ribonucleotide [cell] + AMP [cell] (catalysed by ENPP1 [cell], ENPP3 [cell]; PMID 13428775)
- dGTP [cell] + H2O [cell] => dGMP [cell] + PPi [cell] + H [cell] (catalysed by ENPP1 [cell], ENPP3 [cell], ITPA [cell]; PMID 4310599)
- GTP [cell] + H2O [cell] => GMP [cell] + Pi [cell] + H [cell] (catalysed by ENTPD2 [cell]; PMID 14953432)
- GMP [cell] + H2O [cell] => Guanosine [cell] + Pi [cell] (catalysed by NT5E [cell]; PMID 16746659)
- IMP [cell] + NAD [cell] + H2O [cell] => XMP [cell] + NADH [cell] + H [cell] (catalysed by IMPDH1 [cell], IMPDH2 [cell]; modulated by Nsp14:IMPDH2 [cell]; inhibited by Mycophenolic acid [cell], Merimepodib [cell], Ribavirin [cell]; PMID 5799033, 22555152)
- Lactose [cell] + H2O [cell] => D-Galactose [cell] + alpha-D-Glucose [cell] (catalysed by GLB1 [cell], LCT [cell]; PMID 5822067)
- Stachyose [cell] + H2O [cell] => Raffinose [cell] + D-Galactose [cell] (catalysed by GLA [cell]; modulated by Nsp14:GLA [cell]; inhibited by Migalastat [cell]; PMID 10866822, 976079)
- XMP [cell] + H2O [cell] + ATP [cell] + L-Glutamine [cell] => GMP [cell] + PPi [cell] + AMP [cell] + L-Glutamate [cell] + H [cell] (catalysed by GMPS [cell]; PMID 13563458)
- GTP [cell] + H2O [cell] => GDP [cell] + H [cell] + Pi [cell] (catalysed by ENTPD2 [cell], NTPCR [cell]; PMID 17291528)
- Hypoxanthine [cell] + NAD [cell] + H2O [cell] => Xanthine [cell] + H [cell] + NADH [cell] (catalysed by XDH [cell]; PMID 18569334)
- Nicotinate [cell] + 5-phospho-alpha-D-ribose 1-diphosphate [cell] + H2O [cell] + ATP [cell] => Nicotinate D-ribonucleotide [cell] + ADP [cell] + PPi [cell] + Pi [cell] (catalysed by NAPRT1 [cell]; PMID 4324895)
- Nicotinamide D-ribonucleotide [cell] + H2O [cell] => N-Ribosyl-nicotinamide [cell] + Pi [cell] (catalysed by NT5E [cell]; PMID 16746659)
- 5-phosphoribosyl-N-formylglycinamide [cell] + L-Glutamine [cell] + ATP [cell] + H2O [cell] => 2-(Formamido)-N1-(5'-phosphoribosyl)acetamidine [cell] + L-Glutamate [cell] + Pi [cell] + H [cell] + ADP [cell] (catalysed by PFAS [cell]; PMID 13416226)
- GDP [cell] + H2O [cell] => GMP [cell] + H [cell] + Pi [cell] (catalysed by ENTPD2 [cell], ENTPD4 [cell], ENTPD5 [cell], ENTPD6 [cell], CANT1 [cell])
- Melibiose [cell] + H2O [cell] => alpha-D-Glucose [cell] + D-Galactose [cell] (catalysed by GLA [cell]; modulated by Nsp14:GLA [cell]; inhibited by Migalastat [cell]; PMID 16661511, 10866822, 976079)
- 5-phospho-alpha-D-ribose 1-diphosphate [cell] + H2O [cell] + L-Glutamine [cell] => 5-phospho-beta-D-ribosylamine [cell] + L-Glutamate [cell] + PPi [cell] (catalysed by PPAT [cell]; PMID 14235537)
- XMP [cell] + H2O [cell] => Xanthosine [cell] + Pi [cell] (catalysed by NT5E [cell]; PMID 16746659)
- Nicotinamide [cell] + 5-phospho-alpha-D-ribose 1-diphosphate [cell] => Nicotinamide D-ribonucleotide [cell] + PPi [cell] (catalysed by NAMPT [cell]; PMID 13416279)
- D-Galactose [cell] <=> alpha-D-Galactose [cell] (catalysed by GALM [cell]; PMID 15026423, 9778377)
- alpha-D-Galactose [cell] + ATP [cell] => alpha-D-Galactose-1P [cell] + ADP [cell] (catalysed by GALK1 [cell]; PMID 14596685)
- alpha-D-Galactose-1P [cell] + UDP-alpha-D-Glucose [cell] <=> UDP-alpha-D-Galactose [cell] + alpha-D-Glucose-1-P [cell] (catalysed by GALT [cell]; PMID 13260264)
- UDP-alpha-D-Galactose [cell] + alpha-D-Glucose [cell] => Lactose [cell] + UDP [cell] (catalysed by lactose synthetase (B4GALT1:LALBA) [cell]; PMID 11947697)
- dGMP [cell] + ATP [cell] => dGDP [cell] + ADP [cell] (catalysed by GUK1 [cell]; PMID 14253449)
- dGDP [cell] + ATP [cell] => dGTP [cell] + ADP [cell] (catalysed by NME3 [cell], Nucleoside diphosphate kinase (NME2:NME1) [cell], NME7 [cell], NME6 [cell], NME5 [cell]; PMID 13363863)
- GMP [cell] + ATP [cell] <=> GDP [cell] + ADP [cell] (catalysed by GUK1 [cell]; PMID 4307347)
- GDP [cell] + ATP [cell] => GTP [cell] + ADP [cell] (catalysed by NME3 [cell], Nucleoside diphosphate kinase (NME2:NME1) [cell], NME5 [cell], NME6 [cell], NME7 [cell]; PMID 13363863)
- GDP [cell] + Thioredoxin [cell] => dGDP [cell] + Thioredoxin disulfide [cell] + H2O [cell] (catalysed by ribonucleoside reductase (RRM2:RRM1:RRM2B) [cell]; PMID 4543472)
- N-Ribosyl-nicotinamide [cell] + ATP [cell] => Nicotinamide D-ribonucleotide [cell] + ADP [cell] + H [cell] (catalysed by NRK1 [cell]; PMID 14907738)
- 2-(Formamido)-N1-(5'-phosphoribosyl)acetamidine [cell] + ATP [cell] => Aminoimidazole ribotide [cell] + Pi [cell] + H [cell] + ADP [cell] (catalysed by GART [cell]; PMID 13405929)
- 5-phospho-beta-D-ribosylamine [cell] + ATP [cell] + Glycine [cell] => 5-phospho-beta-D-ribosylglycinamide [cell] + ADP [cell] + H [cell] + Pi [cell] (catalysed by GART [cell]; PMID 13563520)
- 5-phospho-beta-D-ribosylglycinamide [cell] + 10-Formyltetrahydrofolate [cell] => 5-phosphoribosyl-N-formylglycinamide [cell] + Tetrahydrofolate [cell] + H [cell] (catalysed by GART [cell]; PMID 2183217)
- dADP [cell] + ATP [cell] => dATP [cell] + ADP [cell] (catalysed by Nucleoside diphosphate kinase (NME2:NME1) [cell], NME5 [cell], NME3 [cell], NME6 [cell], NME7 [cell]; PMID 13211603)
- NAD [cell] + Histone N6-acetyl-L-lysine [mitochondrion] + H2O [mitochondrion] => Nicotinamide [cell] + O-Acetyl-ADP-ribose [mitochondrion] + Histone-L-lysine [mitochondrion] (catalysed by SIRT5 [mitochondrion]; modulated by SIRT5:Nsp14 [mitochondrion]; PMID 16756498)
- NAD [cell] + ATP [cell] => NADP [cell] + ADP [cell] + H [cell] (catalysed by NADK [cell]; PMID 11594753)
- NAD [cell] + NADPH [cell] => NADH [cell] + NADP [cell] (catalysed by NNT [mitochondrion])
- Nicotinate [cell] + NADP [cell] => Nicotinamide [cell] + nicotinate-adenine dinucleotide phosphate [cell] (catalysed by CD38 [cell]; PMID 11829748)
- Galacitol [cell] + NADP [cell] <=> D-Galactose [cell] + NADPH [cell] + H [cell] (catalysed by AKR1B1 [cell]; PMID 30201105)
- Adenosine [cell] + ATP [cell] => AMP [cell] + ADP [cell] + H [cell] (catalysed by ADK [cell]; PMID 14832298)
- Hypoxanthine [cell] + 2-deoxy-alpha-D-ribose 1-phosphate [cell] <=> Deoxyinosine [cell] + Pi [cell] (catalysed by PNP [cell]; PMID 13405917)
- Hypoxanthine [cell] + 5-phospho-alpha-D-ribose 1-diphosphate [cell] => IMP [cell] + PPi [cell] (catalysed by HPRT1 [cell]; PMID 14392175)
- Guanine [cell] + 5-phospho-alpha-D-ribose 1-diphosphate [cell] => GMP [cell] + PPi [cell] (catalysed by HPRT1 [cell]; PMID 14392175)
- 1-(5'-Phosphoribosyl)-5-amino-4-(N-succinocarboxamide)-imidazole [cell] => 1-(5'-Phosphoribosyl)-5-amino-4-imidazolecarboxamide [cell] + Fumarate [cell] (catalysed by ADSL [cell]; PMID 13366975)
- 1-(5'-Phosphoribosyl)-5-amino-4-imidazolecarboxamide [cell] + 10-Formyltetrahydrofolate [cell] => 1-(5'-Phosphoribosyl)-5-formamido-4-imidazolecarboxamide [cell] + Tetrahydrofolate [cell] (catalysed by ATIC [cell]; PMID 13672969)
- 1-(5'-Phosphoribosyl)-5-formamido-4-imidazolecarboxamide [cell] => IMP [cell] + H2O [cell] (catalysed by ATIC [cell]; PMID 13502325)
- alphaD-Ribose 1P [cell] => D-Ribose 5P [cell] (catalysed by PGM2 [cell]; PMID 4992818)
- D-Ribose 5P [cell] + ATP [cell] => 5-phospho-alpha-D-ribose 1-diphosphate [cell] + AMP [cell] (catalysed by PRPS1 [cell], PRPS2 [cell], PRPS1L1 [cell]; PMID 4306285)
- SIRT5 [mitochondrion] + Nsp14 [mitochondrion] => SIRT5:Nsp14 [mitochondrion]
- SIRT5 [mitochondrion] stimulates Urea cycle [mitochondrion]
- Nicotinate [cell] => Nicotinamide [cell]
- IMPDH2 [cell] stimulates Guanine nucleotide synthesis [cell]
- IMPDH2 [cell] + Nsp14 [cell] => Nsp14:IMPDH2 [cell]
- dAMP [cell] + ATP [cell] => dADP [cell] + ADP [cell] (catalysed by AK5 [cell]; PMID 5862227)
- Deoxyadenosine [cell] + ATP [cell] => dAMP [cell] + ADP [cell] + H [cell] (catalysed by DCK [cell]; PMID 5667299)
- Deoxyguanosine [cell] + ATP [cell] => dGMP [cell] + ADP [cell] + H [cell] (catalysed by DCK [cell]; PMID 6260206)
- UDP-alpha-D-Glucose [cell] <=> UDP-alpha-D-Galactose [cell] (catalysed by GALE [cell]; PMID 31827638)
- GLA [cell] + Nsp14 [cell] => Nsp14:GLA [cell]

Genes: B4GALT1, LALBA, NME2, NME1, RRM2, RRM1, RRM2B, SIRT5, GLA, IMPDH2, NT5E, NMRK1, NAMPT, PNP, UGP2, CD38, QPRT, NAPRT, PGM2, PRPS1, PRPS2, PRPS1L1, PPAT, GART, PFAS, PAICS, GALE, ADSL, ATIC, IMPDH1, GMPS, GUK1, NME3, NME5, NME6, NME7, GLB1, DCK, ENPP3, ENPP1, ITPA, HPRT1, ENTPD2, AKR1B1, NTPCR, ENTPD4, ENTPD5, ENTPD6, CANT1, GMPR, GALM, GMPR2, AMPD1, AMPD3, XDH, GDA, ADA, ADK, APRT, AK5, AK8, AK7, AK1, GALK1, LCT, NADK, NNT, NADSYN1, GALT, NMNAT2, NMNAT1, NMNAT3

Small molecules and drugs: D-Galactose, UDP-alpha-D-Glucose, ATP, ADP, H, NADP, nicotinate-adenine dinucleotide phosphate, PPi, alpha-D-Glucose-1-P, 5-phospho-alpha-D-ribose 1-diphosphate, Pi, alpha-D-Ribose 1-phosphate, Histone N6-acetyl-L-lysine, Histone-L-lysine, O-Acetyl-ADP-ribose, H2O, ADP-D-ribose, UTP, Quinolinate, CO2, Nicotinate, alphaD-Ribose 1P, D-Ribose 5P, AMP, 5-phospho-beta-D-ribosylamine, L-Glutamate, L-Glutamine, 5-phospho-beta-D-ribosylglycinamide, Glycine, 5-phosphoribosyl-N-formylglycinamide, 10-Formyltetrahydrofolate, Tetrahydrofolate, 2-(Formamido)-N1-(5'-phosphoribosyl)acetamidine, Aminoimidazole ribotide, 1-(5-Phospho-D-ribosyl)-5-amino-4-imidazolecarboxylate, 1-(5'-Phosphoribosyl)-5-amino-4-(N-succinocarboxamide)-imidazole, L-Aspartate, 1-(5'-Phosphoribosyl)-5-amino-4-imidazolecarboxamide, Fumarate, 1-(5'-Phosphoribosyl)-5-formamido-4-imidazolecarboxamide, alpha-D-Galactose, Lactose, IMP, XMP, NAD, NADH, alpha-D-Glucose, Merimepodib, Mycophenolic acid, Ribavirin, GMP, UDP, GDP, GTP, dGDP, Thioredoxin disulfide, Thioredoxin, dGTP, dGMP, Deoxyguanosine, Guanine, Guanosine, 2-deoxy-alpha-D-ribose 1-phosphate, Galacitol, Ammonium, NADPH, Xanthosine, Xanthine, Inosine, Hypoxanthine, Melibiose, Adenosine, Adenine, Deoxyinosine, Deoxyadenosine, dAMP, dADP, dATP, alpha-D-Galactose-1P, Raffinose, Sucrose, Stachyose, Migalastat, Nicotinamide, N-Ribosyl-nicotinamide, Nicotinamide D-ribonucleotide, Deamino-NAD, Nicotinate D-ribonucleotide, UDP-alpha-D-Galactose

Outcomes and processes: Guanine nucleotide synthesis, Urea cycle